Pathway figure: Simplified MAPK signaling pathways
Paper: The MAPK Signaling Pathways as a Novel Way in Regulation and Treatment of Parasitic Diseases. Yumin Zhao, et al. Diseases. 2019 Mar;7(1):9. PMC6473638, F1

Caption: Simplified MAPK signaling pathways. (A) ERK1/2 pathway. (B) p38 α, β, δ, and γ pathways. (C) JNK 1, 2, and 3 pathways [].
